Reaction: 1-hydroxymidazolam (MNXM152046) [side 1] = 1-hydroxymidazolam (MNXM152046) [side 2]
Mass and charge balanced. Transport between compartments.

The same reaction in each source database:
- BiGG: 1'-OH-midazolam [cytosol] = 1'-OH-midazolam [endoplasmic reticulum]
- BiGG: 1'-OH-midazolam [extracellular] = 1'-OH-midazolam [cytosol]
- BiGG: 1'-OH-midazolam [model boundary] = 1'-OH-midazolam [extracellular]
- VMH: 1-OH-midazolam [endoplasmic reticulum] => 1-OH-midazolam [cytosol]
- VMH: 1-OH-midazolam [cytosol] => 1-OH-midazolam [extracellular]
- VMH: 1-OH-midazolam [cytosol] => 1-OH-midazolam [periplasm]
- VMH: 1-OH-midazolam [extracellular] => 1-OH-midazolam [periplasm]

Names: Efflux of 1-OH-midazolam into portal blood; Exchange reaction for 1-OH-midazolam in portal blood

Source identifiers: BiGG 1OHMDZitr, BiGG 1OHMDZtep, BiGG EX_1ohmdz_e, VMH 1OHMDZitr, VMH 1OHMDZte, VMH 1OHMDZtep, VMH 1OHMDZtepp, VMH 1OHMDZtex
MetaNetX MNXR156316
